Ortholog: homologous recombination OB-fold protein
KEGG ortholog K27803
Symbol: HROB

Diseases
  Ovarian dysgenesis (H00599)

Functional classification
  KEGG Orthology (KO) > Brite Hierarchies > Protein families: genetic information processing > DNA repair and recombination proteins
  DNA repair and recombination proteins > Eukaryotic type > DSBR (double strand breaks repair) > HR (homologous recombination) > Other HR factors

Genes in model organisms
  Homo sapiens (human): HROB
  Mus musculus (house mouse): Hrob
  Arabidopsis thaliana (thale cress): AT1G48580
  Rattus norvegicus (rat): Hrob
  Danio rerio (zebrafish): hrob
  Oryza sativa japonica (Japanese rice): 9272173

Cross-references
  GO: 0003697

References
  Hustedt N et al. Control of homologous recombination by the HROB-MCM8-MCM9 pathway. Genes Dev 33:1397-1415 (2019) doi:10.1101/gad.329508.119
